serine/arginine repetitive matrix protein 2
KEGG ortholog K13172
Symbol: SRRM2, SRM300

Diseases
  Autosomal dominant intellectual developmental disorder (H00773)

Functional classification
  KEGG Orthology (KO) > Brite Hierarchies > Protein families: genetic information processing > Spliceosome
  Spliceosome > Other splicing related proteins > Spliceosome associated proteins (SAPs) > SR-related proteins

Genes in model organisms
  Homo sapiens (human): SRRM2
  Mus musculus (house mouse): Srrm2
  Drosophila melanogaster (fruit fly): Srrm234
  Caenorhabditis elegans (nematode): rsr-2
  Arabidopsis thaliana (thale cress): AT3G49601
  Rattus norvegicus (rat): Srrm2
  Danio rerio (zebrafish): srrm2

References
  Blencowe BJ et al. The SRm160/300 splicing coactivator subunits. RNA 6:111-20 (2000) PMID:10668804
